alpha meroacid ACP (cpd15973) in ModelSEED biochemistry

formula C61H115N2O8PRS, charge -1, mass 1067.0

BiGG meroacidACP

Formed in:
- 24 NADPH + 20 H+ + 12 Malonyl-acyl-carrierprotein- + hexacosanoate <=> 13 H2O + 24 NADP + 12 CO2 + 11 ACP + alpha meroacid ACP (rxn10656)
Consumed in:
- S-Adenosyl-L-methionine + alpha meroacid ACP <=> S-Adenosyl-homocysteine + H+ + cyclopropanated alpha meroacid ACP (1 cyclopropane ring) (rxn10631)